Organism: Debaryomyces hansenii (strain ATCC 36239 / CBS 767 / BCRC 21394 / JCM 1990 / NBRC 0083 / IGC 2968) (Yeast) (Torulaspora hansenii)

Sub-pathway: AMP from IMP
Step 1 of 2: Adenylosuccinate synthetase, gene DEHA2C10846g, UniProt Q6BUG5, EC 6.3.4.4
  IMP + L-aspartate + GTP = N(6)-(1,2-dicarboxyethyl)-AMP + GDP + phosphate + 2 H(+) [RHEA:15753]
  Cofactors: Mg(2+)
  Location: Cytoplasm
  Evidence for the pathway: by sequence model

Pathway: AMP biosynthesis via de novo pathway (purine metabolism) in Debaryomyces hansenii (strain ATCC 36239 / CBS 767 / BCRC 21394 / JCM 1990 / NBRC 0083 / IGC 2968) (Yeast) (Torulaspora hansenii).
